polyethoxylated castor oil
Homo sapiens, Comparative Toxicogenomics Database, MeSH C023040

Effects on cell and tissue processes:
- [fluroxypyr methylheptyl ester co-treated with polyethoxylated castor oil co-treated with dodecylbenzenesulfonic acid co-treated with naphtha] affects plasma membrane organization, in Caco-2 Cells (PMID 34417632)
- polyethoxylated castor oil affects plasma membrane organization, in Caco-2 Cells (PMID 34417632)
- polyethoxylated castor oil inhibits the reaction [Verapamil results in increased positive regulation of ATP-dependent activity], in Caco-2 Cells (PMID 34417632)
- [fluroxypyr methylheptyl ester co-treated with polyethoxylated castor oil co-treated with dodecylbenzenesulfonic acid co-treated with naphtha] results in increased positive regulation of cell death, in Caco-2 Cells (PMID 34417632)
- [fluroxypyr methylheptyl ester co-treated with polyethoxylated castor oil co-treated with dodecylbenzenesulfonic acid] results in increased positive regulation of cell death, in Caco-2 Cells (PMID 34417632)
- [polyethoxylated castor oil co-treated with dodecylbenzenesulfonic acid] affects the reaction [fluroxypyr methylheptyl ester results in increased transepithelial transport], in Caco-2 Cells (PMID 34417632)
- [polyethoxylated castor oil co-treated with dodecylbenzenesulfonic acid] affects the reaction [[fluroxypyr methylheptyl ester results in increased transepithelial transport] which results in increased secretion of 4,5-amino-3,5-dichloro-6-fluoro-2-pyridinyloxyacetic acid], in Caco-2 Cells (PMID 34417632)
- [polyethoxylated castor oil co-treated with dodecylbenzenesulfonic acid] affects the reaction [[fluroxypyr methylheptyl ester results in increased transepithelial transport] which results in increased secretion of fluroxypyr methylheptyl ester], in Caco-2 Cells (PMID 34417632)
